Relations of Homo sapiens COL3A1 in Comparative Toxicogenomics Database, through Pathway Commons
Pathway Commons computed the links between genes from records about chemicals. Many just mean that two genes share a chemical or a treatment in the cited papers.

COL3A1 has its expression controlled by ABCB4; ADIPOQ [PMID 25945502]; ADIPOR1 [PMID 25945502]; AGT; BMP4 [PMID 34480604]; CTNNB1 [PMID 27595240]; EGF [PMID 34480604]; FGF1 [PMID 34480604]; FGF2 [PMID 34480604]; FGF9 [PMID 34480604]; HGF [PMID 34480604]; INHBA [PMID 34480604]; MIR101-1 [PMID 28726637]; NOG [PMID 27188386]; SNAI2 [PMID 33522089]; SNHG3 [PMID 33522089]; TGFB1; TNF; WNT3A [PMID 34480604].
COL3A1 has its state changed by AGL [PMID 24700805, 24802182]; AHR [PMID 8738555, 24802182]; AQP7 [PMID 11972053, 32406909]; AQP9 [PMID 11972053, 19341753, 32406909]; AS3MT [PMID 28537708, 32406909]; CTSL [PMID 23968587, 32406909]; DEK [PMID 24802182, 28558019]; ESR1 [PMID 24802182, 31520823]; FAM66C [PMID 24802182, 34418280]; FGF21 [PMID 15902306, 24802182]; G3BP1 [PMID 24802182, 35945655]; GSTO1 [PMID 16930657, 32406909]; HNF1B [PMID 24802182, 32623698]; IGF1 [PMID 24802182, 29330302]; INS [PMID 3511099, 7956951, 8725009, 8895337, 9589670, 11162573 and 20 more]; KCND2 [PMID 24802182, 34418280]; LPL [PMID 20628023, 24802182]; MIR23B [PMID 24802182, 34418280]; NAT2 [PMID 24802182]; NR0B2 [PMID 22062806, 24802182]; NR1I2 [PMID 24204015, 24802182, 26616219]; NUPR1 [PMID 16822955, 24802182]; PKM [PMID 22574221, 24802182]; PNP [PMID 12928150, 19248796, 32406909]; PON2 [PMID 16185677, 24802182].
COL3A1 has its state changed by PPARA [PMID 20404010, 24802182]; PPARG [PMID 24802182, 32623698]; RBP4 [PMID 24802182, 31228551]; RETN [PMID 14671216, 24802182]; RNASEL [PMID 24651439, 24802182]; SGK2 [PMID 24204015, 24802182]; SLC2A1 [PMID 21265952, 23615963, 24802182]; SLC5A1 [PMID 23927891, 24802182]; SLCO1B1 [PMID 16479312, 32406909]; TNF [PMID 7956951, 20943792, 24802182]; YWHAZ [PMID 24802182, 35945655].
COL3A1 is affected by (-)-citrinin [PMID 29673704]; 1-naphthyl isothiocyanate [PMID 27344345]; 17alpha-ethynylestradiol [PMID 27344345]; 17beta-estradiol [PMID 31614463]; 3,3',4,4'-tetrachlorobiphenyl [PMID 20638727]; Bisphenol B [PMID 34186270]; CGP 52608 [PMID 28238834]; CGS-21680 [PMID 27595240]; CHIR 99021 [PMID 34480604]; Carbon [PMID 26880698]; Copper [PMID 24690739, 30911355, 31162603]; Dasatinib [PMID 20579391]; Glucose [PMID 24802182]; L-ascorbic acid [PMID 214345, 1323838, 2537773, 2543975, 3227018, 4346946 and 16 more]; L-ascorbic acid 2-phosphate [PMID 17306970, 34480604]; N-[2-(4-bromocinnamylamino)ethyl]isoquinoline-5-sulfonamide [PMID 11576339]; N-acetyl-1,4-benzoquinone imine [PMID 28286204, 29355602]; Pachymic acid [PMID 28578904]; Resveratrol [PMID 19228061, 22936809, 24317052, 24802182, 25394648]; Shikonin [PMID 25591861]; U0126 [PMID 28987794]; Verapamil [PMID 34217686]; XAV939 [PMID 34480604]; Y-27632 [PMID 30682444]; Zinc deficiency [PMID 18356318].
COL3A1 is affected by acetylsalicylic acid [PMID 15456535]; aflatoxin B1 [PMID 32234424]; aldosterone [PMID 30809271]; all-trans-retinoic acid [PMID 21934132]; andrographolide [PMID 29355602]; arotinoid acid [PMID 34480604]; arsenite(3-) [PMID 32406909]; azelastine [PMID 8919039]; benzo[a]pyrene [PMID 27901495]; benzo[a]pyrene diol epoxide I [PMID 20382639]; bilirubin IXalpha [PMID 20196124]; bis(2-chloroethyl) sulfide [PMID 33491125]; bisphenol A [PMID 27809950, 29718440, 34186270, 34884472]; bisphenol F [PMID 34186270]; bleomycin A2; boron nitride [PMID 30644070]; bucladesine [PMID 11576339]; cadmium atom [PMID 33559965]; cadmium dichloride [PMID 12160620]; calcitriol [PMID 26485663]; cannabidiol [PMID 31250491, 33872753]; chelator [PMID 30911355, 31162603]; cisplatin [PMID 20705681]; cortisol [PMID 34480604]; crocidolite asbestos [PMID 11250057, 18192500, 28056339].
COL3A1 is affected by cyclosporin A [PMID 27344345, 34681664]; cytarabine [PMID 21198554]; dexamethasone [PMID 20032058, 25047013, 34464682]; dioxygen [PMID 24205000, 24236059, 28478070]; dipyridamole [PMID 11576339]; disodium selenite [PMID 24383545]; disulfiram [PMID 24690739]; divanadium pentaoxide [PMID 17459161]; dizocilpine maleate [PMID 28987794]; dorsomorphin [PMID 27188386]; doxorubicin [PMID 16243910, 17888722, 21040762, 29803840]; ergosta-4,6,8(14),22-tetraen-3-one [PMID 28578904]; excitatory amino acid agonist [PMID 28987794]; hydrogen peroxide [PMID 33522089]; ivermectin [PMID 32959892]; lamivudine [PMID 11738102]; losartan [PMID 28578904, 33007385]; mercury dibromide [PMID 27188386]; methotrexate [PMID 2297495, 2566230, 7577576, 8667468, 15787813]; methylmercury chloride [PMID 34089799]; methylparaben [PMID 28382686]; methyltestosterone [PMID 27344345]; metoprolol [PMID 30809271]; mono(2-ethylhexyl) phthalate [PMID 36695872]; ochratoxin A [PMID 29673704].
COL3A1 is affected by ozone [PMID 8018336, 9820643, 16716893]; paclitaxel [PMID 20705681]; paracetamol [PMID 21420995, 33387578]; paraquat [PMID 20035857, 21921364, 24893116, 25304964, 25873302, 25945502 and 3 more]; phenylmercury acetate [PMID 26272509, 27188386]; potassium dichromate [PMID 23718831]; quercetin [PMID 12653748, 17086741]; quercitrin [PMID 25193878]; rotenone [PMID 28374803, 37394047]; saralasin [PMID 20035857]; sarin [PMID 19522546]; simvastatin [PMID 10412775, 16274305, 17183729]; sorafenib [PMID 21360571]; spironolactone [PMID 9302344, 11300427, 15842549]; succimer [PMID 26378955]; sunitinib [PMID 31533062]; tamoxifen [PMID 14699072, 20937368]; tert-butyl hydroperoxide [PMID 15336504]; testosterone [PMID 21475673]; testosterone enanthate [PMID 17440010]; tetrathiomolybdate(2-) [PMID 37290678]; triclosan [PMID 30510588, 34681664]; tungsten molecular entity [PMID 28666766]; valproic acid [PMID 15901671, 25979313, 29154799].
COL3A1 is in a complex with G3BP1; RORA.